beta-ketovaleryl-CoA (cpd23921) in ModelSEED biochemistry

formula C26H38N7O18P3S, charge -4, mass 865.0; SMILES CCC(=O)CC(=O)SCCNC(=O)CCNC(=O)[C@H](O)C(C)(C)COP(=O)([O-])OP(=O)([O-])OC[C@H]1O[C@@H](n2cnc3c(N)ncnc32)[C@H](O)[C@@H]1OP(=O)([O-])[O-]; InChIKey WIOQNWTZBOQTEU-ZMHDXICWSA-J

Synonyms: 3-oxopentanoyl-CoA

MetaCyc CPD-13534

Formed in:
- NADPH + (R)-3-hydroxyvaleryl-CoA => NADP + 3 H+ + beta-ketovaleryl-CoA (rxn23002, EC 1.1.1.36)
- Acetyl-CoA + Propionyl-CoA <=> CoA + beta-ketovaleryl-CoA (rxn23003, EC 2.3.1.9)
- NADP + (R)-3-hydroxyvaleryl-CoA <=> NADPH + H+ + beta-ketovaleryl-CoA (rxn46552)
- NAD + (3S)-3-hydroxypentanoyl-CoA <=> NADH + H+ + beta-ketovaleryl-CoA (rxn57184)